Data on one enzyme class from the literature (BRENDA) (part 5 of 21)
Reaction: the C-O-P bond 3' to the apurinic or apyrimidinic site in DNA is broken by a beta-elimination reaction, leaving a 3'-terminal unsaturated sugar and a product with a terminal 5'-phosphate

Substrates and products (continued):
- human apurinic/apyrimidinic (AP) endonuclease APE1 catalyses the hydrolysis of phosphodiester bonds on the 5'-side of an AP-site (in the base excision repair pathway) and of some damaged nucleotides (in the nucleotide incision repair pathway). The range of substrate specificity includes structurally unrelated damaged nucleotides. Analysis of the mechanism of broad substrate specificity of APE1, overview. Substrate specificity and substrate binding, molecular dynamics simulations. The damaged nucleotide is everted from the DNA helix and placed into the enzyme's binding pocket, which is formed by Asn174, Asn212, Asn229, Ala230, Phe266, and Trp280. Nevertheless, no damage-specific contacts are detected between these amino acid residues in the active site of the enzyme and model damaged substrates containing 1,N6-ethenoadenosine, alpha-adenosine, 5,6-dihydrouridine, or F-site. The substrate specificity of APE1 is controlled by the ability of a damaged nucleotide to flip out from the DNA duplex in response to an enzyme-induced DNA distortion; Homo sapiens [Kuznetsova 2018b]
- inactive on reduced AP sites; Rattus norvegicus [Verly 1981]
- inositol polyphosphate 5-phosphatase enzymes show high homology to AP endonucleases in regions that correspond to catalytic residues, they also share a similar mechanism of catalysis to the AP endonuclease consistent with other common functional similarities such as an absolute requirement for magnesium; Mammalia [Whisstock 2000]
- nicked DNA and gapped DNA are fair substrates of enzyme MtbXthA, the gap-size does not affect the excision activity, a substrate with a recessed 3'-end is preferred. DNA substrate N1 containing an abasic site analogue tetrahydrofuran (THF), is used for AP site incision activity assays. Substrate N2 that contains propanediol, tetrahydrofuran, ethane or 2' deoxyribose as the abasic residues is used for studying the effect of abasic site structure on the AP site incision activity of MtbXthA. For the preparation of the duplex DNA containing a 2' deoxyribose as abasic residue, first an oligonucleotide containing a 2' deoxyribose is prepared by enzymatic treatment of an oligonucleotide harbouring 2' deoxyuridine with uracil N-glycosylase. DNA elements have no role in the recognition of AP site containing DNA by MtbXthA. Y237 functions as a critical AP site recogniser in MtbXthA. Analysis of the 3' phosphatase and 3' phosphodiesterase activities of MtbXthA with a DNA substrate; Mycobacterium tuberculosis, Mycobacterium tuberculosis H37Rv, Mycobacterium tuberculosis ATCC 25618 [Khanam 2015]
- no activity with DNA that has been damaged by UV light, methyl methanesulfonate, osmium teroxide or sodium bisulfite; Chlamydomonas reinhardtii [Frost 1984]
- no associated exonuclease activity; Rattus norvegicus [Brictreux-Gregoire 1983]
- no substrate: alkylated sites; Bacillus subtilis, Rattus norvegicus, Desulfotomaculum nigrificans, Escherichia coli, Geobacillus stearothermophilus [Grafstrom 1982a, Brictreux-Gregoire 1983, Sako 1984, Gossard 1978, Bibor 1978, Sako 1980]
- no substrate: native DNA; Bacillus subtilis, Rattus norvegicus, Phaseolus coccineus, Desulfotomaculum nigrificans, Escherichia coli, Geobacillus stearothermophilus [Grafstrom 1982a, Ivanov 1988, Brictreux-Gregoire 1983, Thibodeau 1977, Sako 1984, Gossard 1978, Bibor 1978, Sako 1980]
- pdT8d(-)dTn is cleaved by endonuclease III yielding two products which have the same electrophoretic behaviour as the doublet obtained by alkaline beta-elimination, thus the enzyme is a beta-elimination catalyst; Escherichia coli [Bailly 1987]
- substrate oligodeoxyribonucleotides (ODNs) are synthesized and purified, a fluorescent 2-aminopurine (2-aPu) probe is located either on the 5'- or 3'-side of an abasic site. Cleavage of substrates AP(2-aPu) and F(2-aPu) in several stages (F is tetrahydrofuran) by wild-type and mutant H83A enzymes, overview; Saccharomyces cerevisiae, Saccharomyces cerevisiae ATCC 204508 / S288c [Dyakonova 2015]
- substrate oligodeoxyribonucleotides (ODNs) are synthesized with a fluorescent 2-aminopurine (2-aPu) probe located either on the 5'- or 3'-side of an abasic site. Cleavage of substrates AP(2-aPu) and F(2-aPu) (F = tetrahydrofuran) in presence of Zn2+ and Mg2+ by wild-type and mutant H83A enzymes, overview. Molecular dynamics simulations elucidates the structural features of complexes of the enzyme with DHU-containing DNAs. The DNA substrate structure affects nucleotide incision repair (NIR) catalysis. Location of the 2-aPu residue near DHU decreases the efficacy of NIR activity of the WT enzyme and of H83A Apn1: nucleotide incision repair (NIR) activity of both enzymes decreases in the following descending order of substrates: DHU, DHU(2-aPu), and (2-aPu)DHU. Apn1 cannot incise the (2-aPu)DHU duplex because of the spatial structure of the (2-aPu)DHU-Apn1 complex, which is probably significantly distorted in the vicinity of the active site because two noncanonical base pairs are placed in close proximity to each other, the access of catalytically active amino acid residues and Zn2+ ions to the 5'-phosphodiester bond to be incised (located between the 2-aPu and DHU residues) might be blocked; Saccharomyces cerevisiae, Saccharomyces cerevisiae ATCC 204508 / S288c [Dyakonova 2018]
- substrates are DNA oligonucleotides which contain an 8-oxoguanine (8-oxoG). APE1 fails to directly stimulate FEN1 cleavage on a double-flap intermediate. APE1 promotes the production of the unexpanded repair product by stimulating LIG I; Homo sapiens [Beaver 2015]
- tetrahydrofuran-containing DNA substrates are used; Sulfolobus islandicus, Sulfolobus islandicus Rey15A [Yan 2017]
- the enzyme remains bound to its incision product when the 5'-incision us in double-stranded DNA. The enzyme dissociates from its single-stranded 5'-incised product; Homo sapiens [Marenstein 2004]
- unlike other endonucleases endonuclease IV or Exo III, Ape1 does not enhance the rate of product release with a G/A substrate; Homo sapiens [Pope 2002]
- usage of a fluorescence-based APE1 endonuclease activity assay and a plasmid DNA nicking assay; Homo sapiens [Guerreiro 2016]
- wild-type APE1 undergoes at least four conformational transitions during the processing of abasic sites in DNA. Nonspecific interactions of APE1 with undamaged DNA can be described by a two-step kinetic scheme. APE1 molecule undergoes at least four conformational transitions, including nonspecific encounter complex formation, mutual adjustment of the enzyme and DNA substrate structures for catalysis, catalytic incision of the substrate, and release of the enzyme from its complex with the product. The C1'-hydroxyl moiety of the abasic site is required for the most effective recognition and catalysis; Homo sapiens [Kanazhevskaya 2010]
- (dA)230*(dT,dU)230 -> ?; Daucus carota [Talpaert-Borle 1982]
- (pT)7(p(2,3-dihydroxy-5-oxopentyl phosphate))(pT)6 -> ?; Homo sapiens [Beloglazova 2004]
- 12-mer oligodeoxyribonucleotide containing a 2'-deoxyguanosine at the natural AP site -> ?; Homo sapiens [Kanazhevskaya 2010]
- 12-mer oligodeoxyribonucleotide containing a natural AP site -> ? (the minimal kinetic model for the natural AP site incision consists of four stages corresponding to three different transient states of APE1. When the enzyme is complexed with the AP-substrate, the catalytic cycle is completed within 3 s); Homo sapiens [Kanazhevskaya 2010]
- 12-mer oligodeoxyribonucleotide containing a tetrahydrofuran analogue at the natural AP site -> ?; Homo sapiens [Kanazhevskaya 2010]
- 18-mer containing P33-labeled tetrahydrofuran -> ?; Cricetulus griseus [Borjigin 2010]
- 21 bp double-stranded DNA containing an apurinic/apyrimidinic-site analogue -> ? (product: the affinity of EndoIV for the substrate analogue is very high and its dissociation constant is less than 0.01 microM. A C-terminal DNA-recognition loop at residues 265-269 that is only present in the long type enzymes contributes to its high affinity for apurinic/apyrimidinic sites); Geobacillus kaustophilus [Asano 2011]
- 26-bp-oligonucleotide -> 5'-hexachloro-fluorescein phosphoramidite-labeled 13-mer fragment + ? (oligonucleotide containing a 5'-hexachloro-fluorescein phosphoramidite-labeled tetrahydrofuranyl residue in the middle); Toxoplasma gondii [Onyango 2011]
- 3'-fluorescein-labeled '-AGTAGACAAG(dU)TACCATGCCTGCACGAAGTT-3' -> ?; Homo sapiens [Mueller 2017]
- 3'-fluorescein-labeled 5'-AACTTCGTGCAGGCATGGTAG(dU)TTGTCTACT-3' -> ?; Homo sapiens [Mueller 2017]
- 3'-fluorescein-labeled 5'-AGTAGACAAGCTACCATGCCTGCACGAAGTT-3' -> ?; Homo sapiens [Mueller 2017]
- 30-mer oligonucleotide duplex DNa containing a tetrahydrofuran analogue -> ?; Triticum aestivum [Joldybayeva 2014]
- 30mer THF-T duplex -> ? (5'-[32P]labeled 30mer THF-T duplex); Helicobacter pylori, Helicobacter pylori J99 / ATCC 700824 [Turgimbayeva 2018]
- 31mer oligonucleotide duplex -> ? (3'-[alpha-32P]-dAMP-labeled 31mer oligonucleotide duplex); Helicobacter pylori, Helicobacter pylori J99 / ATCC 700824 [Turgimbayeva 2018]
- 34-mer dsDNA containing an internal tetrahydrofuran -> 18-mer ds DNA + ?; Bacillus subtilis [Banos 2010]
- 34-mer ssDNA containing an internal tetrahydrofuran -> 18-mer ssDNA + ?; Bacillus subtilis [Banos 2010]
- 34FDNA -> ?; Homo sapiens [Berquist 2008]
- 34FRNA -> ?; Homo sapiens [Berquist 2008]
- 35 base pair oligonucleotide containing 5,6-dihydrouracil opposite A -> ?; Escherichia coli [Watanabe 2005]
- 35 base pair oligonucleotide containing 5,6-dihydrouracil opposite G -> ?; Escherichia coli [Watanabe 2005]
- 35 base pair oligonucleotide containing 5,6-dihydroxy-5,6-dihydrothymine opposite A -> ?; Escherichia coli [Watanabe 2005]
- 35 base pair oligonucleotide containing 5,6-dihydroxy-5,6-dihydrothymine opposite G -> ?; Escherichia coli [Watanabe 2005]
- 37mer with AP/A -> ?; Saccharomyces cerevisiae [Meadows 2003]
- 37mer with AP/C -> ?; Saccharomyces cerevisiae [Meadows 2003]
- 37mer with AP/G -> ?; Saccharomyces cerevisiae [Meadows 2003]
- 37mer with AP/T -> ?; Saccharomyces cerevisiae [Meadows 2003]
- 37mer with dihydrouridine -> ?; Saccharomyces cerevisiae [You 1998]
- 43-mer oligonucleotide containing apurinic/apyrimidinic sites -> fragments of DNA; Homo sapiens [Izumi 2004]
- 43-mer oligonucleotide containing the AP-site analog tetrahydrofuran at nt 31 -> ?; Homo sapiens [Mantha 2008]
- 43-mer oligonucleotide containing the AP-site analog THF at nt 31 -> ?; Homo sapiens [Mantha 2008]
- 5'-AACTTCGTGCAGGCATGGG(m6A)TCTTGTCTACT-3' -> ?; Homo sapiens [Mueller 2017]
- 5'-AGTAGACAAGATCCCATGCCTGCACGAAGTT-3' -> ?; Homo sapiens [Mueller 2017]
- 5'-CTCTCCCTTC-5,6-dihydrouracil-CTCCTTTCCTCT-3' -> ?; Escherichia coli [Kropachev 2006]
- 5'-CTCTCCCTTC-8-oxo-7,8-dihydroguanine-CTCCTTTCCTCT-3' -> ?; Escherichia coli [Kropachev 2006]
- 5'-Cy3-CAAGGTAGTrUATCCTTG-1-Black Hole Quencher1-3' -> ? (the fluorogenic substrate OligoI is based on the sequence immediately surrounding the stem V-loop region (OligoI) and incorporating a fluorescent tag, Cy3, at the 5' end and a fluorescence Black Hole Quencher at the 3' end of the oligonucleotide); Homo sapiens, Rattus norvegicus [Kim 2010]
- 5'-Cy3-CAAGGTAGTTATCCTTG-1-Black Hole Quencher1-3' -> ? (the fluorogenic substrate DNAOligoI is based on the sequence immediately surrounding the stem Vloop region (OligoI) and incorporating a fluorescent tag, Cy3, at the 5' end and a fluorescence Black Hole Quencher at the 3' end of the oligonucleotide, DNAOligoI has an identical sequence to OligoI except that deoxythymidylate is substituted for 2' hydroxyl uridine); Homo sapiens, Rattus norvegicus [Kim 2010]
- 5'-GACAAGCGCAG-(5R,6S)-2'-deoxy-5,6-dihydroxyuridine-CAGCCGAACAC-3' -> ?; Escherichia coli [Kropachev 2006]
- 5'-GACAAGCGCAG-(5S,6R)-2'-deoxy-5,6-dihydroxyuridine-CAGCCGAACAC-3' -> ?; Escherichia coli [Kropachev 2006]
- 5'-TCGAGGATCCTGAGCTCGAGTCGACGXTCGCGAATTCTGCGGATCCAAGC-3' -> ? (a synthetic stable AP-site analog where X represents tetrahydrofuran); Homo sapiens, Mus musculus [Adhikari 2012]
- alkylated-depurinated DNA -> ?; Daucus carota [Talpaert-Borle 1982]
- AP-DNA-DNA -> ? (synthetic DNA-DNA hybrid); Homo sapiens [Berquist 2008]
- AP-DNA-RNA -> ? (synthetic DNA-RNA hybrids that simulate a transcription intermediate); Homo sapiens [Berquist 2008]
- c-myc coding region determinant mRNA -> ? (APE1 preferentially cleaves in between UA and CA dinucleotides of c-myc coding region determinant RNA); Homo sapiens, Rattus norvegicus [Barnes 2009]
- c-myc RNA -> ? (APE1 cleaves at the UA, CA, and UG sites of c-myc RNA in vitro); Homo sapiens, Rattus norvegicus [Kim 2010]
- CAAXACCTTCATCCTTTCC -> ? (X: AP site); Homo sapiens [Beloglazova 1997]
- CAXAACCTTCATCCTTTCC -> ? (X: AP site); Homo sapiens [Beloglazova 1997]
- CTAGTCAXCACTGTCTGTGGATAC -> ? (X: AP site); Homo sapiens [Beloglazova 1997]
- CXAAACCTTCATCCTTTCC -> ? (X: AP site); Homo sapiens [Beloglazova 1997]
- cytosine-labeled DNA -> ?; Micrococcus luteus [Grafstrom 1982c]
- DNA -> fragments of DNA; Homo sapiens, Danio rerio, Pyrococcus furiosus, Rattus norvegicus [Bhakat 2009, Fortier 2009, Baldwin 2009, Chattopadhyay 2010, Harris 2009, Li 2010, Lee 2009, Curtis 2009, Kiyonari 2009, Wu 2010, Simeonov 2009, Stetler 2010]
- DNA -> fragments of DNA (5'-deoxyribose-5-phosphate and apurinic/apyrimidinic sites are excised with half-lives of 2.7 and 7.0 min, respectively); Homo sapiens [Roberts 2010]
- DNA -> fragments of DNA (AP endonuclease I forms deoxyribose 3'-phosphate and 5'-OH termini upon cleaving depurinated DNA); Drosophila melanogaster [Spiering 1986]
- DNA -> fragments of DNA (AP endonuclease pE296R has strong preference for mispaired and oxidative base lesions at the 3'-termini of single-strand breaks, the 3'-terminal damaged pyrimidines (uracil, 5,6-dihydrouracil, and 5-hydroxycytosine) are removed with higher efficiency than damaged purines inosine and 7,8-dihydro-8-oxoguanine); African swine fever virus [Redrejo-Rodriguez 2009]
- DNA -> fragments of DNA (Ape1 cleaves the phosphodiester backbone 5' to the AP site generating 3'-hydroxyl and 5'-deoxyribosephosphate termini, Ape1 exhibits a prominent 5' hydrolytic AP endonuclease, a weak 3'-diesterase and a 3'-5'-exonuclease activity); Homo sapiens [Bapat 2010]
- DNA -> fragments of DNA (DNA containing dihydrouridine, 5,3-dihydrothymidine, 5-hydroxy-2'-deoxyuridine, 2,6-diamino-4-hydroxy-5-N-methylformamidopyrimidine or tetrahydrofuranyl); Escherichia coli, Saccharomyces cerevisiae [Ishchenko 2003]
- DNA -> fragments of DNA (KsgA has al DNA glycosylase/AP lyase activity for C mispaired with oxidized T); Escherichia coli, Escherichia coli KSR7 [Zhang-Akiyama 2009]
- DNA -> fragments of DNA (PM2 phage DNA); Rattus norvegicus [Ivanov 1988]
- DNA -> fragments of DNA (acts on both 5-hydroxycytosine and abasic sites, preferentially when these are situated opposite guanines); Homo sapiens [Eide 2001]
- DNA -> fragments of DNA (acts on specific adenines in single-stranded DNA); Homo sapiens [Micolas 1998]
- DNA -> fragments of DNA (acts specifically on pyrimidine dimers, preferring those in double-stranded DNA to those in singes-stranded DNA, enzyme has glycosylase and apyrimidinic/apurinic endonuclease activity, cleaves 3' to the AP site generating a 3'-deoxyribose moiety and a 5'-phosphate); Micrococcus luteus [Grafstrom 1982c]
- DNA -> fragments of DNA (alkylated-depurinated DNA); Daucus carota [Talpaert-Borle 1982]
- DNA -> fragments of DNA (at low concentrations the enzyme is specific for depurinated native DNA, at higher concentrations it degrades DNA in a non-specific manner); Hordeum vulgare [Sachulova 1978]
- DNA -> fragments of DNA (breaks strand on the 3'-side of apurinic sugar residues giving a 3'-OH and a 5'-phosphate); Bacillus subtilis [Sako 1981]
- DNA -> fragments of DNA (catalyzes 5'-incision of 2-deoxyribonolactone, but acts at least 10fold less effectively to remove the 3'-phosphates at direct strand breaks); Homo sapiens [Xu 2003]
- DNA -> fragments of DNA (catalyzes incision at the C4-keto-C-1-aldehyde site, hydrolyzes 3'-phosphoglycolates 25fold more slowly than C-4-keto-C-1-aldehydes); Homo sapiens [Xu 1998]
- DNA -> fragments of DNA (catalyzes phosphodiester bond cleavage via a lyase- rather than a hydrolase mechanism); Escherichia coli, Tequatrovirus T4 [Kim 1988]
- DNA -> fragments of DNA (catalyzes the hydrolysis of the 5'-phosphodiester bond at the abasic site); Saccharomyces cerevisiae [Unk 2000]
- DNA -> fragments of DNA (cleavage at abasic sites in duplexes with paired lesions is slower than in duplexes with single lesions. Double strand breaks are readily generated in duplexes with abasic sites positioned 3' to each other. In duplexes containing abasic sites set 1 base pair apart, 5' to each other, both enzymes slowly cleave the abasic site on one strand only and are unable to incise the other stand); Escherichia coli, Homo sapiens [Chaudhry 1997]
- DNA -> fragments of DNA (cleavage of apyrimidinic DNA both 5' and 3' to the site of damage in a ratio of 60:40, respectively, even though it can cleave on both sides of an internal apyrimidinic site, it does not release deoxyribose 5-phosphate from terminal apyrimidinic sites); Homo sapiens [Grafstrom 1982b]
- DNA -> fragments of DNA (cleaves all four types of abasic site-containing substrates: AP/G, AP/A, AP/C, AP/T, with a moderate preference for AP/T sites); Saccharomyces cerevisiae [Meadows 2003]
- DNA -> fragments of DNA (cleaves phosphodiester bridge wihich is the immediate neighbor of the AP site on its 5' side leaving 3'-OH and 5'-phosphate ends); Rattus norvegicus [Verly 1981]
- DNA -> fragments of DNA (cleaves single- and double-stranded oligonucleotides lacking one or two bases); Homo sapiens [Beloglazova 1997]
- DNA -> fragments of DNA (cleaves the DNA phosphodiester backbone immediately 5' to an AP site, also shows 3'-phosphodiesterase activity, 3'-phosphatase activity, RNaseH and significant 3'-5'-exonuclease activity); Homo sapiens [Yoshida 2003]
- DNA -> fragments of DNA (cleaves the phosphodiester bond 3' to the apurinic/apyrimidinic site); Escherichia coli, Drosophila melanogaster [Bailly 1987, Katcher 1983, Spiering 1986, Kuo 1992]
- DNA -> fragments of DNA (cleaves thymine glycol-containing form I plasmid DNA and a dihydrouracil-containing oligonucleotide duplex); Homo sapiens [Ikeda 1998]
- DNA -> fragments of DNA (cuts the DNA strands on the 5' side of the apurinic sites giving a 3'-OH and a 5'-phosphate); Escherichia coli, Saccharomyces cerevisiae [Gossard 1978, Armel 1984]
- DNA -> fragments of DNA (dU)230 (ratio dT:dU is 15) partially depyrimidinated by uracil-DNA glycosylase); Daucus carota [Talpaert-Borle 1982]
- DNA -> fragments of DNA (duplex oligonucleotides containing the base lesion analogs O-methylhydoxylamine or O-benzylhydroxylamine, N-glycosylase activity generates intermediary AP site which is subsequently cleaved by the enzyme -associated AP lyase activity, O-alkoxyamine-modified AP sites are poorer substrates than the presumed physiological substrates); Escherichia coli, Tequatrovirus T4 [Purmal 1996]
- DNA -> fragments of DNA (endonuclease A: activity for UV-irradiated DNA, gamma-irradiated DNA and OsO4-treated DNA); Homo sapiens [Brent 1983]

Enzyme: EC 4.2.99.18: DNA-(apurinic or apyrimidinic site) lyase.

References:
[Kim 1988] Kim, J.; Linn, S. The mechanism of action of E. coli endonuclease III and T4 UV endonuclease (endonuclease V) at AP sites (1988), Nucleic Acids Res., 16, 1135-1141.
[Grafstrom 1982a] Grafstrom, R.H.; Park, L.; Grossman, L. Enzymatic repair of pyrimidine dimer-containing DNA. A 5' dimer DNA glycosylase: 3'-apyrimidinic endonuclease mechanism from Micrococcus luteus (1982), J. Biol. Chem., 257, 13465-13474.
[Whisstock 2000] Whisstock, J.C.; Romero, S.; Gurung, R.; Nandurkar, H.; Ooms, L.M.; Bottomley, S.P.; Mitchell, C.A. The inositol polyphosphate 5-phosphatases and the apurinic/apyrimidinic base excision repair endonucleases share a common mechanism for catalysis (2000), J. Biol. Chem., 275, 37055-37061.
[Ivanov 1988] Ivanov, V.A.; Tretyak, T.M.; Afonin, Y.N. Excision of apurinic and/or apyrimidinic sites from DNA by nucleolytical enzymes from rat brain (1988), Eur. J. Biochem., 172, 155-159.
[Verly 1981] Verly, W.G.; Colson, P.; Zocchi, G.; Goffin, C.; Liuzzi, M.; Buchsenschmidt, G.; Muller, M. Localization of the phosphoester bond hydrolyzed by the major apurinic/apyrmidinic endodeoxyribonuclease from rat-liver chromatin (1981), Eur. J. Biochem., 118, 195-201.
[Brictreux-Gregoire 1983] Brictreux-Gregoire, S.; Habraken, Y.; Verly, W.G. The apurinic/apyrimidinic endodeoxyribonuclease of rat-liver chromatin (1983), Eur. J. Biochem., 129, 509-517.
[Talpaert-Borle 1982] Talpaert-Borle, M.; Liuzzi, M. Base-excision repair in carrot cells. Partial purification and characterization of uracil-DNA glycosylase and apurinic/apyrimidinic endodeoxyribonuclease (1982), Eur. J. Biochem., 124, 435-440.
[Sako 1981] Sako, Y.; Uchida, A.; Kadota, H. Apurinic/apyrimidinic endodeoxyribonuclease level during the life cycle of Bacillus subtilis (1981), Agric. Biol. Chem., 45, 337-339.
[Thibodeau 1977] Thibodeau, L.; Verly, W.G. Purification and properties of a plant endonuclease specific for apurinic sites (1977), J. Biol. Chem., 252, 3304-3309.
[Sako 1984] Sako, Y.; Uchida, A.; Kadota, H. Isolation and characterization of an apurinic endodeoxyribonuclease from the anaerobic thermophile Desulfotomaculum nigrificans (1984), J. Gen. Microbiol., 130, 1525-1534.
[Bailly 1987] Bailly, V.; Verly, W.G. Escherichia coli endonuclease III is not an endonuclease but a beta-elimination catalyst (1987), Biochem. J., 242, 565-572.
[Gossard 1978] Gossard, F.; Verly, W.G. Properties of the main endonucleases specific for apurinic sites of Escherichia coli (endonuclease VI) (1978), Eur. J. Biochem., 82, 321-332.
[Sachulova 1978] Sachulova, J.; Satava, J.; Veleminsky, J. A barley endonuclease specific for apurinic DNA. Isolation and partial characterization (1978), Eur. J. Biochem., 87, 215-220.
[Bibor 1978] Bibor, V.; Verly, W.G. Purification and properties of endonuclease specific for apurinic sites of Bacillus stearothermophilus (1978), J. Biol. Chem., 253, 850-855.
[Katcher 1983] Katcher, H.L.; Wallace, S.S. Characterization of Escherichia coli x-ray endonuclease, endonulease II (1983), Biochemistry, 22, 4071-4081.
[Brent 1983] Brent, T.P. Properties of a human lymphoblast AP-endonuclease asociated with activity for DAN damaged by ultraviolet light, gamma-rays, or osmium tetroxide (1983), Biochemistry, 22, 4507-4512.
[Armel 1984] Armel, P.R.; Wallace, S.S. DNA repair in Saccharomyces, purification and characterization of apurinic endonuleases (1984), J. Bacteriol., 160, 895-902.
[Spiering 1986] Spiering, A.L.; Deutsch, W.A. Drosophila apurinic/apyrimidinic DNA endonucleases. Characterization of mechanism of action and demonstration of a novel type of enzyme activation (1986), J. Biol. Chem., 261, 3222-3228.
[Sako 1980] Sako, Y.; Uchida, A.; Kadota, H. Isolation Isolation and characterization of a magnesium-deoendebt apurinic sites specific endodeoxyribonuclease from BAcillus subtilis (1980), Agric. Biol. Chem., 44, 567-574.
[Frost 1984] Frost, B.F.; Small, G.D. Partial purification and characterization of the major endonuclease from Chlamydomonas reinhardtii (1984), Biochim. Biophys. Acta, 782, 170-176.
[Kuo 1992] Kuo, C.F.; McRee, D.E.; Cunningham, R.P.; Tainer, J.A. Crystallization and crystallographic characterization of the iron-sulfur-containing DNA-repair enzyme endonuclease III form Escherichia coli (1992), J. Mol. Biol., 227, 347-351.
[Grafstrom 1982b] Grafstrom, R.H.; Shaper, N.L.; Grossman, L. Human placental apurinic/apyrimidinic endonuclease. Mechanism of action (1982), J. Biol. Chem., 257, 13459-13464.
[Beloglazova 1997] Beloglazova, N.G.; Petruseva, I.O.; Bulychev, N.V.; Maksakova, G.A.; Johnson, F.; Nevinskii, G.A. Isolation and substrate specificity of apurinic/apyrimidinic endonuclease from human placenta (1997), Mol. Biol., 31, 946-951.
[Chaudhry 1997] Chaudhry, M.A.; Weinfeld, M. Reactivity of human apurinic/apyrimidinic endonuclease and Escherichia coli exonuclease III with bistranded abasic sites in DNA (1997), J. Biol. Chem., 272, 15650-15655.
[Eide 2001] Eide, L.; Luna, L.; Gustad, E.C.; Henderson, P.T.; Essigmann, J.M.; Demple, B.; Seeberg, E. Human endonuclease III acts preferentially on DNA damage opposite guanine residues in DNA (2001), Biochemistry, 40, 6653-6659.
[Ikeda 1998] Ikeda, S.; Biswas, T.; Roy, R.; Izumi, T.; Boldogh, I.; Kurosky, A.; Sarker, A.H.; Seki, S.; Mitra, S. Purification and characterization of human NTH1, a homolog of Escherichia coli endonuclease III. Direct identification of Lys-212 as the active nucleophilic residue (1998), J. Biol. Chem., 273, 21585-21593.
[Ishchenko 2003] Ishchenko, A.A.; Sanz, G.; Privezentzev, C.V.; Maksimenko, A.V.; Saparbaev, M. Characterisation of new substrate specificities of Escherichia coli and Saccharomyces cerevisiae AP endonucleases (2003), Nucleic Acids Res., 31, 6344-6353.
[Meadows 2003] Meadows, K.L.; Song, B.; Doetsch, P.W. Characterization of AP lyase activities of Saccharomyces cerevisiae Ntg1p and Ntg2p: implications for biological function (2003), Nucleic Acids Res., 31, 5560-5567.
[Micolas 1998] Micolas, E.; Beggs, J.M.; Haltiwanger, B.M.; Taraschi, T.F. A new class of DNA glycosylase/apurinic/apyrimidinic lyases that act on specific adenines in single-stranded DNA (1998), J. Biol. Chem., 273, 17216-17220.
[Pope 2002] Pope, M.A.; Porello, S.L.; David, S.S. Escherichia coli apurinic-apyrimidinic endonucleases enhance the turnover of the adenine glycosylase MutY with G:A substrates (2002), J. Biol. Chem., 277, 22605-22615.
[Purmal 1996] Purmal, A.A.; Rabow, L.E.; Lampman, G.W.; Cunningham, R.P.; Kow, Y.W. A common mechanism of action for the N-glycosylase activity of DNA N-glycosylase/AP lyases from E. coli and T4 (1996), Mutat. Res., 364, 193-207.
[Unk 2000] Unk, I.; Haracska, L.; Johnson, R.E.; Prakash, S.; Prakash, L. Apurinic endonuclease activity of yeast Apn2 protein (2000), J. Biol. Chem., 275, 22427-22434.
[Xu 2003] Xu, Y.j.; DeMott, M.S.; Hwang, J.T.; Greenberg, M.M.; Demple, B. Action of human apurinic endonuclease (Ape1) on C1'-oxidized deoxyribose damage in DNA (2003), DNA Repair, 2, 175-185.
[Xu 1998] Xu, Y.j.; Kim, E.Y.; Demple, B. Excision of C-4'-oxidized deoxyribose lesions from double-stranded DNA by human apurinic/apyrimidinic endonuclease (Ape1 protein) and DNA polymerase b (1998), J. Biol. Chem., 273, 28837-28844.
[Yoshida 2003] Yoshida, A.; Ueda, T. Human AP endonuclease possesses a significant activity as major 3'-5' exonuclease in human leukemia cells (2003), Biochem. Biophys. Res. Commun., 310, 522-528.
[You 1998] You, H.J.; Swanson, R.L.; Doetsch, P.W. Saccharomyces cerevisiae possesses two functional homologues of Escherichia coli endonuclease III (1998), Biochemistry, 37, 6033-6040.
[Grafstrom 1982c] Grafstrom, R.H.; Park, L.; Grossman, L. Enzymatic repair of pyrimidine dimer-containing DNA. A 5' dimmer DNA glycosylase: 3'apyrimidinic endonuclease mechanism from Micrococcus luteus (1982), J. Biol. Chem., 257, 13456-13474.
[Izumi 2004] Izumi, T.; Schein, C.H.; Oezguen, N.; Feng, Y.; Braun, W. Effects of backbone contacts 3' to the abasic site on the cleavage and the product binding by human apurinic/apyrimidinic endonuclease (APE1) (2004), Biochemistry, 43, 684-689.
[Marenstein 2004] Marenstein, D.R.; Wilson, D.M., 3rd; Teebor, G.W. Human AP endonuclease (APE1) demonstrates endonucleolytic activity against AP sites in single-stranded DNA (2004), DNA Repair, 3, 527-533.
[Watanabe 2005] Watanabe, T.; Blaisdell, J.O.; Wallace, S.S.; Bond, J.P. Engineering functional changes in Escherichia coli endonuclease III based on phylogenetic and structural analyses (2005), J. Biol. Chem., 280, 34378-34384.
[Beloglazova 2004] Beloglazova, N.G.; Kirpota, O.O.; Starostin, K.V.; Ishchenko, A.A.; Yamkovoy, V.I.; Zharkov, D.O.; Douglas, K.T.; Nevinsky, G.A. Thermodynamic, kinetic and structural basis for recognition and repair of abasic sites in DNA by apurinic/apyrimidinic endonuclease from human placenta (2004), Nucleic Acids Res., 32, 5134-5146.
[Kropachev 2006] Kropachev, K.Y.; Zharkov, D.O.; Grollman, A.P. Catalytic mechanism of Escherichia coli endonuclease VIII: roles of the intercalation loop and the zinc finger (2006), Biochemistry, 45, 12039-12049.
[Berquist 2008] Berquist, B.R.; McNeill, D.R.; Wilson, D.M. Characterization of abasic endonuclease activity of human Ape1 on alternative substrates, as well as effects of ATP and sequence context on AP site incision (2008), J. Mol. Biol., 379, 17-27.
[Mantha 2008] Mantha, A.K.; Oezguen, N.; Bhakat, K.K.; Izumi, T.; Braun, W.; Mitra, S. Unusual role of a cysteine residue in substrate binding and activity of human AP-endonuclease 1 (2008), J. Mol. Biol., 379, 28-37.
[Kim 2010] Kim, S.E.; Gorrell, A.; Rader, S.D.; Lee, C.H. Endoribonuclease activity of human apurinic/apyrimidinic endonuclease 1 revealed by a real-time fluorometric assay (2010), Anal. Biochem., 398, 69-75.
[Bhakat 2009] Bhakat, K.; Mantha, A.; Mitra, S. Transcriptional regulatory functions of mammalian AP-endonuclease (APE1/Ref-1), an essential multifunctional protein (2009), Antioxid. Redox Signal., 11, 621-637.
[Fortier 2009] Fortier, S.; Yang, X.; Wang, Y.; Bennett, R.A.; Strauss, P.R. Base excision repair in early zebrafish development: evidence for DNA polymerase switching and standby AP endonuclease activity (2009), Biochemistry, 48, 5396-5404.
[Baldwin 2009] Baldwin, M.R.; OBrien, P.J. Human AP endonuclease 1 stimulates multiple-turnover base excision by alkyladenine DNA glycosylase (2009), Biochemistry, 48, 6022-6033.
[Chattopadhyay 2010] Chattopadhyay, R.; Bhattacharyya, A.; Crowe, S.E. Dual regulation by apurinic/apyrimidinic endonuclease-1 inhibits gastric epithelial cell apoptosis during Helicobacter pylori infection (2010), Cancer Res., 70, 2799-2808.
[Harris 2009] Harris, J.L.; Jakob, B.; Taucher-Scholz, G.; Dianov, G.L.; Becherel, O.J.; Lavin, M.F. Aprataxin, poly-ADP ribose polymerase 1 (PARP-1) and apurinic endonuclease 1 (APE1) function together to protect the genome against oxidative damage (2009), Hum. Mol. Genet., 18, 4102-4117.
[Li 2010] Li, M.; Zhong, Z.; Zhu, J.; Xiang, D.; Dai, N.; Cao, X.; Qing, Y.; Yang, Z.; Xie, J.; Li, Z.; Baugh, L.; Wang, G.; Wang, D. Identification and characterization of mitochondrial targeting sequence of human apurinic/apyrimidinic endonuclease 1 (2010), J. Biol. Chem., 285, 14871-14881.
[Lee 2009] Lee, H.M.; Yuk, J.M.; Shin, D.M.; Yang, C.S.; Kim, K.K.; Choi, D.K.; Liang, Z.L.; Kim, J.M.; Jeon, B.H.; Kim, C.D.; Lee, J.H.; Jo, E.K. Apurinic/apyrimidinic endonuclease 1 is a key modulator of keratinocyte inflammatory responses (2009), J. Immunol., 183, 6839-6848.
[Bapat 2010] Bapat, A.; Glass, L.S.; Luo, M.; Fishel, M.L.; Long, E.C.; Georgiadis, M.M.; Kelley, M.R. Novel small molecule inhibitor of Ape1 endonuclease blocks proliferation and reduces viability of glioblastoma cells (2010), J. Pharmacol. Exp. Ther., 334, 988-998.
[Curtis 2009] Curtis, C.D.; Thorngren, D.L.; Ziegler, Y.S.; Sarkeshik, A.; Yates, J.R.; Nardulli, A.M. Apurinic/apyrimidinic endonuclease 1 alters estrogen receptor activity and estrogen-responsive gene expression (2009), Mol. Endocrinol., 23, 1346-1359.
[Roberts 2010] Roberts, S.A.; Strande, N.; Burkhalter, M.D.; Strom, C.; Havener, J.M.; Hasty, P.; Ramsden, D.A. Ku is a 5-dRP/AP lyase that excises nucleotide damage near broken ends (2010), Nature, 464, 1214-1217.
[Zhang-Akiyama 2009] Zhang-Akiyama, Q.M.; Morinaga, H.; Kikuchi, M.; Yonekura, S.; Sugiyama, H.; Yamamoto, K.; Yonei, S. KsgA, a 16S rRNA adenine methyltransferase, has a novel DNA glycosylase/AP lyase activity to prevent mutations in Escherichia coli (2009), Nucleic Acids Res., 37, 2116-2125.
[Barnes 2009] Barnes, T.; Kim, W.C.; Mantha, A.K.; Kim, S.E.; Izumi, T.; Mitra, S.; Lee, C.H. Identification of apurinic/apyrimidinic endonuclease 1 (APE1) as the endoribonuclease that cleaves c-myc mRNA (2009), Nucleic Acids Res., 37, 3946-3958.
[Kiyonari 2009] Kiyonari, S.; Tahara, S.; Shirai, T.; Iwai, S.; Ishino, S.; Ishino, Y. Biochemical properties and base excision repair complex formation of apurinic/apyrimidinic endonuclease from Pyrococcus furiosus (2009), Nucleic Acids Res., 37, 6439-6453.
[Wu 2010] Wu, H.H.; Cheng, Y.W.; Chang, J.T.; Wu, T.C.; Liu, W.S.; Chen, C.Y.; Lee, H. Subcellular localization of apurinic endonuclease 1 promotes lung tumor aggressiveness via NF-kappaB activation (2010), Oncogene, 29, 4330-4340.
[Simeonov 2009] Simeonov, A.; Kulkarni, A.; Dorjsuren, D.; Jadhav, A.; Shen, M.; McNeill, D.R.; Austin, C.P.; Wilson, D.M. Identification and characterization of inhibitors of human apurinic/apyrimidinic endonuclease APE1 (2009), PLoS ONE, 4, e5740.
[Stetler 2010] Stetler, R.A.; Gao, Y.; Zukin, R.S.; Vosler, P.S.; Zhang, L.; Zhang, F.; Cao, G.; Bennett, M.V.; Chen, J. Apurinic/apyrimidinic endonuclease APE1 is required for PACAP-induced neuroprotection against global cerebral ischemia (2010), Proc. Natl. Acad. Sci. USA, 107, 3204-3209.
[Redrejo-Rodriguez 2009] Redrejo-Rodriguez, M.; Ishchenko, A.A.; Saparbaev, M.K.; Salas, M.L.; Salas, J. African swine fever virus AP endonuclease is a redox-sensitive enzyme that repairs alkylating and oxidative damage to DNA (2009), Virology, 390, 102-109.
[Asano 2011] Asano, R.; Ishikawa, H.; Nakane, S.; Nakagawa, N.; Kuramitsu, S.; Masui, R. An additional C-terminal loop in endonuclease IV, an apurinic/apyrimidinic endonuclease, controls binding affinity to DNA (2011), Acta Crystallogr. Sect. D, 67, 149-155.
[Kanazhevskaya 2010] Kanazhevskaya, L.Y.; Koval, V.V.; Zharkov, D.O.; Strauss, P.R.; Fedorova, O.S. Conformational transitions in human AP endonuclease 1 and its active site mutant during abasic site repair (2010), Biochemistry, 49, 6451-6461.
[Onyango 2011] Onyango, D.O.; Naguleswaran, A.; Delaplane, S.; Reed, A.; Kelley, M.R.; Georgiadis, M.M.; Sullivan, W.J. Base excision repair apurinic/apyrimidinic endonucleases in apicomplexan parasite Toxoplasma gondii (2011), DNA Repair, 10, 466-475.
[Borjigin 2010] Borjigin, M.; Martinez, B.; Purohit, S.; de la Rosa, G.; Arenaz, P.; Stec, B. Chinese hamster apurinic/apyrimidinic endonuclease (chAPE1) expressed in sf9 cells reveals that its endonuclease activity is regulated by phosphorylation (2010), FEBS J., 277, 4732-4740.
[Banos 2010] Banos, B.; Villar, L.; Salas, M.; de Vega, M. Intrinsic apurinic/apyrimidinic (AP) endonuclease activity enables Bacillus subtilis DNA polymerase X to recognize, incise, and further repair abasic sites (2010), Proc. Natl. Acad. Sci. USA, 107, 19219-19224.
[Adhikari 2012] Adhikari, S.; Manthena, P.V.; Kota, K.K.; Karmahapatra, S.K.; Roy, G.; Saxena, R.; Uren, A.; Roy, R. A comparative study of recombinant mouse and human apurinic/apyrimidinic endonuclease (2012), Mol. Cell. Biochem., 362, 195-201.
[Joldybayeva 2014] Joldybayeva, B.; Prorok, P.; Grin, I.R.; Zharkov, D.O.; Ishenko, A.A.; Tudek, B.; Bissenbaev, A.K.; Saparbaev, M. Cloning and characterization of a wheat homologue of apurinic/apyrimidinic endonuclease Ape1L (2014), PLoS ONE, 9, e92963.
[Yan 2017] Yan, Z.; Yuan, Z.; Ni, J.; Gu, L.; Shen, Y. Crystal structure of the crenarchaeal ExoIII AP endonuclease SisExoIII reveals a conserved disulfide bond endowing the protein with thermostability (2017), Biochem. Biophys. Res. Commun., 490, 774-779 .
[Dyakonova 2015] Dyakonova, E.S.; Koval, V.V.; Lomzov, A.A.; Ishchenko, A.A.; Fedorova, O.S. The role of His-83 of yeast apurinic/apyrimidinic endonuclease Apn1 in catalytic incision of abasic sites in DNA (2015), Biochim. Biophys. Acta, 1850, 1297-1309 .
[Dyakonova 2018] Dyakonova, E.S.; Koval, V.V.; Lomzov, A.A.; Ishchenko, A.A.; Fedorova, O.S. Apurinic/apyrimidinic endonuclease Apn1 from Saccharomyces cerevisiae is recruited to the nucleotide incision repair pathway Kinetic and structural features (2018), Biochimie, 152, 53-62 .
[Guerreiro 2016] Guerreiro, P.S.; Estacio, S.G.; Antunes, F.; Fernandes, A.S.; Pinheiro, P.F.; Costa, J.G.; Castro, M.; Miranda, J.P.; Guedes, R.C.; Oliveira, N.G. Structure-based virtual screening toward the discovery of novel inhibitors of the DNA repair activity of the human apurinic/apyrimidinic endonuclease 1 (2016), Chem. Biol. Drug Des., 88, 915-925 .
[Beaver 2015] Beaver, J.M.; Lai, Y.; Xu, M.; Casin, A.H.; Laverde, E.E.; Liu, Y. AP endonuclease 1 prevents trinucleotide repeat expansion via a novel mechanism during base excision repair (2015), Nucleic Acids Res., 43, 5948-5960 .
[Kuznetsova 2018b] Kuznetsova, A.A.; Matveeva, A.G.; Milov, A.D.; Vorobjev, Y.N.; Dzuba, S.A.; Fedorova, O.S.; Kuznetsov, N.A. Substrate specificity of human apurinic/apyrimidinic endonuclease APE1 in the nucleotide incision repair pathway (2018), Nucleic Acids Res., 46, 11454-11465 .
[Turgimbayeva 2018] Turgimbayeva, A.; Abeldenov, S.; Zharkov, D.O.; Ishchenko, A.A.; Ramankulov, Y.; Saparbaev, M.; Khassenov, B. Characterization of biochemical properties of an apurinic/apyrimidinic endonuclease from Helicobacter pylori (2018), PLoS ONE, 13, e0202232 .
[Khanam 2015] Khanam, T.; Shukla, A.; Rai, N.; Ramachandran, R. Critical determinants for substrate recognition and catalysis in the M. tuberculosis class II AP-endonuclease/3'-5' exonuclease III (2015), Biochim. Biophys. Acta, 1854, 505-516 .
[Mueller 2017] Mueller, T.A.; Tobar, M.A.; Perian, M.N.; Hausinger, R.P. Biochemical characterization of AP lyase and m(6)A demethylase activities of human AlkB homologue 1 (ALKBH1) (2017), Biochemistry, 56, 1899-1910 .